Pathway: L-arginine degradation via AST pathway
Organism: Caulobacter vibrioides (strain ATCC 19089 / CIP 103742 / CB 15) (Caulobacter crescentus)

Class: Amino-acid degradation

Sub-pathway: L-glutamate and succinate from L-arginine
Step 2 of 5: N-succinylarginine dihydrolase 1, gene astB1 (CC_0583), UniProt Q9AAL4, EC 3.5.3.23
  N(2)-succinyl-L-arginine + 2 H2O + 2 H(+) = N(2)-succinyl-L-ornithine + 2 NH4(+) + CO2 [RHEA:19533]
  Evidence for the pathway: by sequence model
Step 2 of 5: N-succinylarginine dihydrolase 2, gene astB2 (CC_1608), UniProt Q9A7W1, EC 3.5.3.23
  N(2)-succinyl-L-arginine + 2 H2O + 2 H(+) = N(2)-succinyl-L-ornithine + 2 NH4(+) + CO2 [RHEA:19533]
  Function: Catalyzes the hydrolysis of N(2)-succinylarginine into N(2)-succinylornithine, ammonia and CO(2).
  Evidence for the pathway: by sequence model
Step 4 of 5: N-succinylglutamate 5-semialdehyde dehydrogenase 1, gene astD1 (CC_0582), UniProt Q9AAL5, EC 1.2.1.71
  N-succinyl-L-glutamate 5-semialdehyde + NAD(+) + H2O = N-succinyl-L-glutamate + NADH + 2 H(+) [RHEA:10812]
  Evidence for the pathway: by sequence model
Step 4 of 5: N-succinylglutamate 5-semialdehyde dehydrogenase 2, gene astD2 (CC_1607), UniProt Q9A7W2, EC 1.2.1.71
  N-succinyl-L-glutamate 5-semialdehyde + NAD(+) + H2O = N-succinyl-L-glutamate + NADH + 2 H(+) [RHEA:10812]
  Function: Catalyzes the NAD-dependent reduction of succinylglutamate semialdehyde into succinylglutamate.
  Evidence for the pathway: by sequence model
